Reaction: dTDP-4-dehydro-6-deoxy-alpha-D-glucose (MNXM1363974) + H(+) (MNXM1) + NADPH (MNXM738702) = NADP(+) (MNXM5) + dTDP-alpha-D-fucose (MNXM735394)
Mass and charge balanced.
Compounds:
- dTDP-4-dehydro-6-deoxy-alpha-D-glucose (MNXM1363974; chebi:57649), C16H22N2O15P2, charge -2, SMILES CC1=CN([C@H]2C[C@H](O)[C@@H](COP(=O)([O-])OP(=O)([O-])O[C@H]3O[C@H](C)C(=O)[C@H](O)[C@H]3O)O2)C(=O)NC1=O
- H(+) (MNXM1; mnx:PROTON), H, charge 1, SMILES [H+]
- NADPH (MNXM738702; chebi:57783), C21H26N7O17P3, charge -4, SMILES NC(=O)C1=CN([C@@H]2O[C@H](COP(=O)([O-])OP(=O)([O-])OC[C@H]3O[C@@H](N4C=NC5=C4N=CN=C5N)[C@H](OP(=O)([O-])[O-])[C@@H]3O)[C@@H](O)[C@H]2O)C=CC1
- NADP(+) (MNXM5; chebi:58349), C21H25N7O17P3, charge -3, SMILES NC(=O)C1=CC=C[N+]([C@@H]2O[C@H](COP(=O)([O-])OP(=O)([O-])OC[C@H]3O[C@@H](N4C=NC5=C4N=CN=C5N)[C@H](OP(=O)([O-])[O-])[C@@H]3O)[C@@H](O)[C@H]2O)=C1
- dTDP-alpha-D-fucose (MNXM735394; chebi:73933), C16H24N2O15P2, charge -2, SMILES CC1=CN([C@H]2C[C@H](O)[C@@H](COP(=O)([O-])OP(=O)([O-])O[C@H]3O[C@H](C)[C@H](O)[C@H](O)[C@H]3O)O2)C(=O)NC1=O

The same reaction in each source database:
- KEGG: dTDP-D-fucose + NADP+ <=> dTDP-4-oxo-6-deoxy-D-glucose + NADPH + H+
- MetaCyc: dTDP-alpha-D-fucopyranose + NADP+ <= dTDP-4-dehydro-6-deoxy-alpha-D-glucopyranose + NADPH + H+
- Rhea: dTDP-alpha-D-fucose + NADP(+) = dTDP-4-dehydro-6-deoxy-alpha-D-glucose + NADPH + H(+)
- ModelSEED: NADP + dTDP-D-fucose = NADPH + H+ + dTDP-4-oxo-6-deoxy-D-glucose

Names: dTDP-4-keto-6-deoxyglucose reductase; dTDP-4-keto-6-Deoxyglucose reductase; R05687; dTDP-4-dehydro-6-deoxyglucose reductase; dTDP-D-fucose:NADP+ oxidoreductase
EC numbers: 1.1.1.266 (dTDP-4-dehydro-6-deoxyglucose reductase)
Source identifiers: KEGG R05687, MetaCyc 1.1.1.266-RXN, Rhea 36583, ModelSEED rxn03957
MetaNetX MNXR149275
